Drug: Tamolarizine hydrochloride (JAN)
KEGG drug D11102

## Properties
* Formula: C27H32N2O3. 2HCl
* Exact mass: 504.1946
* Mol weight: 505.47

## Efficacy
* Vasodilator (cerebral), Calcium channel blocker

## Targets
* CACNA1-L

## Pathways of the targets
* Calcium signaling pathway (hsa04020)
* cAMP signaling pathway (hsa04024)
* Vascular smooth muscle contraction (hsa04270)

## Classification
* Target-based classification of drugs > Ion channels > Voltage-gated ion channels > Calcium channels > CACNA1-L

## Cross-references
* CAS: 93035-33-7
* PubChem: 376219026
